A drug

Efficacy
Graft tissue

Name of this drug: Human amniotic membrane matrix used human (autologous) oral mucosa-derived epithelium cell sheet
KEGG drug D12589

Classification
New drug approvals in Japan [br08318.html] > Cellular and gene therapy products

Comment
Regenerative therapy product

Cross-references
PubChem: 497621002
